Organism: Campylobacter jejuni subsp. jejuni NCTC 11168
Source: RegPrecise 3
Regulator type: RNA regulatory element
Size: 1 genes in 1 operons
Method: comparative genomics reconstruction; positions are relative to the first gene's start codon

Regulated operons:
Operon thiC
  Element: ACATAAATGACGGGA... at -160 (score 61.1)
  thiC (Cj0453): Thiamine biosynthesis protein ThiC

Regulon: TPP regulon
Biological process: Riboflavin biosynthesis
Effector: Thiamine pyrophosphate
Regulator family: RF00059
Regulog: TPP - Campylobacteraceae
